SEED subsystem: N-linked Glycosylation in Bacteria

Functional roles, each with the reactions it catalyses.

UDP-glucose 4-epimerase (EC 5.1.3.2)
  UDP-glucose <=> UDP-galactose (rxn00214)
  UDP-N-acetylglucosamine <=> UDP-N-acetyl-D-galactosamine (rxn00295)

Class: Protein Metabolism > Protein processing and modification